Enzyme: PIK3CG (phosphatidylinositol-4,5-bisphosphate 3-kinase catalytic subunit gamma)
Species: Homo sapiens
Database: iPTMnet

Substrates (phosphorylation sites) (2):
- TPM2 (tropomyosin 2): S61 (HPRD); PMID 16094730
- PIK3CG (phosphatidylinositol-4,5-bisphosphate 3-kinase catalytic subunit gamma): S1101 (neXtProt); S1101 (UniProt); PMID 12502714
